MNXR179726: glycoside hydrolase family 47 protein

Reaction: 4 D-mannose (MNXM1364107) + G00012 (MNXM9328) = G00011 (MNXM6479) + 4 H2O (WATER)
Not balanced or not checked.
EC numbers: 3.2.1.113 (mannosyl-oligosaccharide 1,2-alpha-mannosidase)

The same reaction in each source database:
- ModelSEED rxn31290 (glycoside hydrolase family 47 protein; R_R05982_c): 4 H2O + G00011 = 4 D-Mannose + G00012
